Class: G protein-coupled receptor

Ligands:
1. Endogenous: dopamine (agonist, full agonist; pKi 6.6; human; PMID 1826762)
2. Endogenous: 5-hydroxytryptamine (agonist, full agonist; pKi 5.5; human; PMID 1826762)
3. Endogenous: noradrenaline (agonist, full agonist; pKi 4.9; human; PMID 1826762)
4. Approved drug: apomorphine (agonist, partial agonist; pKi 6.4-7.8; human; PMID 12388666, 1826762)
5. Approved drug: bromocriptine (agonist, full agonist; pKi 6.3; human; PMID 12388666, 1826762)
6. Approved drug: cabergoline (agonist, full agonist; pKi 7.7; human; PMID 12388666)
7. Approved drug: lisuride (agonist, partial agonist; pKi 8.5; human; PMID 12388666)
8. Approved drug: pergolide (agonist, full agonist; pKi 6.0-7.5; human; PMID 12388666, 1826762)
9. Approved drug: rotigotine (agonist, full agonist; pKi 6.0; human; PMID 1826762)
10. Approved drug: chlorpromazine (antagonist; pKi 6.9; human; PMID 1826762)
11. Approved drug: clozapine (antagonist; pKi 6.6; human; PMID 1826762)
12. Approved drug: flupentixol (antagonist; pKi 8.1; human; PMID 1826762)
13. Approved drug: fluphenazine (antagonist; pKi 7.9; human; PMID 1826762)
14. Approved drug: haloperidol (antagonist; pKi 6.3; human; PMID 1826762)
15. Approved drug: ketanserin (antagonist; pKi 5.6; human; PMID 1826762)
16. Approved drug: thioridazine (antagonist; pKi 5.6; human; PMID 1826762)
17. (+)-ADTN (agonist, full agonist; pKi 6.0; human; PMID 1826762)
18. (+)-SKF-82526 (agonist, full agonist; pKi 7.8; human; PMID 1826762)
19. (-)-SKF-82526 (agonist, full agonist; pKi 6.1; human; PMID 1826762)
20. A68930 (agonist, family selective; pEC50 6.6; human; PMID 16318870)
21. N-propylnorapomorphine (agonist, full agonist; pKi 5.9; human; PMID 1826762)
22. SKF-38393 (agonist, partial agonist, family selective; pKi 7.0; human; PMID 1826762)
23. SKF-76783 (agonist, full agonist; pKi 6.3; human; PMID 1826762)
24. beta-ergocriptine (agonist, full agonist; pKi 6.9; human; PMID 1826762)
25. (+)-butaclamol (antagonist; pKi 7.6; human; PMID 1826762)
26. (-)-stepholidine (antagonist; pKi 8.2; human; PMID 25231919)
27. SCH-23390 (antagonist, family selective; pKi 7.5-9.5; human; PMID 1826762)
28. SKF-83566 (antagonist, family selective; pKi 9.4; human; PMID 1826762)
29. [125I]SCH23982 (antagonist; pKd 9.1; unknown)
30. [3H]SCH-23390 (antagonist, family selective; pKd 9.2; human; PMID 8051291)
31. ecopipam (antagonist, family selective; pKi 8.3; human; PMID 1826762)
32. spiperone (antagonist; pKi 5.3; human; PMID 1826762)

Target: D5 receptor
Family: Dopamine receptors
Genes: human DRD5; mouse Drd5; rat Drd5